Metabolic pathways (part 3 of 19)
Source: KEGG, through Pathway Commons. Organism: Homo sapiens.
The pairs below are inferred automatically from reactions and complexes. Any citations are for those, not for the pair itself.

Binary relations derived from the pathway's reactions:
B4GALT4 catalyses a step that precedes the step catalysed by A4GALT, ABO, ALG13, ALG14, ALG5, B3GALNT1, B3GALT4, B3GALT5, B3GNT3, B3GNT5, B3GNT6, B4GALNT1, B4GALT3, B4GALT6, B4GAT1, C1GALT1, CHPF2, CHSY1, CSGALNACT2, DPM2, EXT1, EXTL1, FUT1, FUT2, FUT4, FUT5, FUT9, GALC, GALNT4, GCNT1, GCNT2, GLB1, MGAT1, MGAT2, MGAT3, MGAT4B, MGAT4C, MGAT5, PFKP, PIGA, PIGC, PIGH, PIGP, PIGQ, PIGY, UGCG, UGT1A1, UGT1A10, UGT1A3, UGT1A4, UGT1A5, UGT1A6, UGT1A7, UGT1A8, UGT1A9, UGT2A1, UGT2A2, UGT2A3, UGT2B10, UGT2B11, UGT2B15, UGT2B17, UGT2B28, UGT2B4, UGT2B7, UGT8; RRM1 [PMID 9792633, 16376858, 35508452]; ST3GAL6 [PMID 9792633, 10206952].
B4GALT6 catalyses a step that precedes the step catalysed by A4GALT [PMID 10320813, 10747952, 10748143, 11896312, 12888565, 23882130 and 2 more]; ABO, ALG13, ALG14, ALG5, B3GALNT1, B3GALT1, B3GALT2, B3GALT4, B3GALT5, B3GALT6, B3GNT6, B4GALT1, B4GALT2, B4GALT3, B4GALT4, B4GALT7, C1GALT1, CHPF2, CHSY1, CSGALNACT2, DPM2, EXT1, EXTL1, GALC, GALNT4, GALT, GBA1, GCNT1, GLB1, LCT, MGAT1, MGAT2, MGAT3, MGAT4B, MGAT4C, MGAT5, PFKP, PIGA, PIGC, PIGH, PIGP, PIGQ, PIGY, UGCG, UGT1A1, UGT1A10, UGT1A3, UGT1A4, UGT1A5, UGT1A6, UGT1A7, UGT1A8, UGT1A9, UGT2A1, UGT2A2, UGT2A3, UGT2B10, UGT2B11, UGT2B15, UGT2B17, UGT2B28, UGT2B4, UGT2B7, UGT8; B3GNT5 [PMID 10320813, 11283017, 20547865, 23882130, 24498430, 33673027]; B4GALNT1 [PMID 7961890, 10320813]; RRM1 [PMID 10320813, 16376858]; ST3GAL5 [PMID 9822625, 10320813].
B4GALT7 catalyses a step that precedes the step catalysed by A4GALT, ABO, ALG13, ALG14, ALG5, B3GALNT1, B3GALT4, B3GALT5, B3GNT5, B3GNT6, B4GALNT1, B4GALT3, B4GALT6, C1GALT1, CHPF2, CHSY1, CSGALNACT2, DPM2, EXT1, EXTL1, GALC, GALNT4, GCNT1, GLB1, MGAT1, MGAT2, MGAT3, MGAT4B, MGAT4C, MGAT5, PFKP, PIGA, PIGC, PIGH, PIGP, PIGQ, PIGY, RRM1, UGCG, UGT1A1, UGT1A10, UGT1A3, UGT1A4, UGT1A5, UGT1A6, UGT1A7, UGT1A8, UGT1A9, UGT2A1, UGT2A2, UGT2A3, UGT2B10, UGT2B11, UGT2B15, UGT2B17, UGT2B28, UGT2B4, UGT2B7, UGT8; B3GALT6 [PMID 1073568, 10438455, 11551958, 12512856].
B4GAT1 catalyses a step that precedes the step catalysed by A4GALT, ABO, ALG13, ALG14, ALG5, B3GALNT1, B3GALT4, B3GALT5, B3GNT5, B3GNT6, B4GALNT1, B4GALT3, B4GALT4, B4GALT6, C1GALT1, CHPF2, CHSY1, CSGALNACT2, DPM2, EXT1, EXTL1, GALC, GALNT4, GCNT1, GLB1, MGAT1, MGAT2, MGAT3, MGAT4B, MGAT4C, MGAT5, PFKP, PIGA, PIGC, PIGH, PIGP, PIGQ, PIGY, RRM1, UGCG, UGT1A1, UGT1A10, UGT1A3, UGT1A4, UGT1A5, UGT1A6, UGT1A7, UGT1A8, UGT1A9, UGT2A1, UGT2A2, UGT2A3, UGT2B10, UGT2B11, UGT2B15, UGT2B17, UGT2B28, UGT2B4, UGT2B7, UGT8; B4GALT1 [PMID 1903938, 3094506, 3144273, 9405390, 9405606, 9435216 and 6 more].
BAAT catalyses a step that precedes the step catalysed by AANAT, ACADL, ACADM, ACADVL, ACOT2, ACSM5, AGXT, AKR1B10, ALAS1, ALAS2, ANPEP, ASAH1, ATIC, CERS1, CES5A, COASY, DAO, DLST, GART, GGT5, GPAT3, HIBCH, JMJD7-PLA2G4B, LAP3, LPCAT2, LPCAT4, NAGS, OGDH, OGDHL, PAFAH2, PDHB, PIGW, PIPOX, PLA2G10, PLA2G12A, PLA2G12B, PLA2G1B, PLA2G2A, PLA2G2C, PLA2G2D, PLA2G2E, PLA2G2F, PLA2G3, PLA2G4A, PLA2G4B, PLA2G4E, PLA2G5, PLA2G6, PLB1, PPT1, SARDH, SAT2, SPTLC1, SUCLA2, SUCLG1, SUCLG2; ACAA2 [PMID 18371312]; ACAT1 [PMID 5725512, 17371050]; ACOX3 [PMID 1679347, 7487879, 8188243, 9153233, 10092594, 10578051 and 13 more]; ACSL4 [PMID 2037576, 8034703, 9153233, 9784915, 10092594, 10479480 and 21 more]; ACSS2 [PMID 2037576, 8034703, 9153233, 10092594, 10578051, 10817395 and 12 more]; ALDH6A1 [PMID 1527093, 10947204]; DLD [PMID 2365818, 3718468, 9621512]; GATM [PMID 8547310, 11980911]; GSS [PMID 11980911]; SCP2 [PMID 1703300, 8034703, 8656081, 9153233, 9245689, 10092594 and 14 more]; SLC27A5 [PMID 2037576, 8034703, 9153233, 10092594, 10479480, 10578051 and 18 more].
BCAT2 catalyses a step that precedes the step catalysed by AASS, ACY1, ADA, AGXT, ALDH1A1, AMT, AOC2, AOC3, AOX1, ASNS, ASPG, CPS1, CTPS1, CYP1A2, DAO, FTCD, GFPT1, GGT5, GLS, GMPS, GNPDA2, HAL, HMBS, IDH3A, IDH3B, IDH3G, IL4I1, KYAT1, KYNU, LDHAL6A, MAOA, MAOB, ME1, ME2, ME3, NADSYN1, NME1, NME1-NME2, NME2, NME3, NME4, NME5, NME6, NME7, NOS3, OGDHL, P4HA1, P4HA2, P4HA3, PC, PDHB, PFAS, PIPOX, PKLR, PKM, PNPO, PPOX, PRDX6, SARDH, SCLY, SHMT1, TPO, UPB1, XDH; ABAT [PMID 6933702, 7721088, 9165094, 10407778, 11170829, 15304357]; ALDH18A1 [PMID 6933702, 9165094, 10037775, 11264579, 12269802]; ALDH4A1 [PMID 454616, 2088925, 6933702, 9165094, 15663181]; BCKDHA, BCKDHB [PMID 1429740, 2188967, 2365818, 2914958, 6933702, 7918575 and 8 more]; DLD [PMID 1429740, 1542694, 2188967, 2365818, 2914958, 6933702 and 9 more]; DLST, OGDH [PMID 1542694, 6933702, 9165094]; EARS2 [PMID 6933702, 9165094, 11170829, 11264579, 12269802, 15779907]; FPGS [PMID 1409616, 6933702, 8662720, 9165094, 10777604, 11170829 and 2 more]; GAD1, GAD2 [PMID 6933702, 10673368, 11170829]; GCLM [PMID 6933702, 9675072, 11170829, 16608839]; GLUD2 [PMID 3368458, 6933702, 9165094, 12324473]; GLUL [PMID 6933702, 8551033, 9359847, 11170829, 19895308]; GOT1 [PMID 6933702, 7460273, 11170829, 27827456]; GOT2 [PMID 754189, 1973834, 3346220, 4052435, 6930651, 6933702 and 7 more]; IDH1 [PMID 6933702, 9165094, 9866202, 16489927]; IDH2 [PMID 6933702, 8187868, 9165094, 9866202, 12234803, 16489927]; NAGS [PMID 6933702, 7126172, 9165094, 11170829, 11264579, 12269802 and 2 more]; OAT [PMID 1737786, 6819292, 6933702, 9165094, 9514741, 11264579 and 1 more]; PSAT1 [PMID 6933702, 11170829, 12633500]; TAT [PMID 1973834, 6933702, 9165094].
BCKDHA catalyses a step that precedes the step catalysed by BCAT2, DLD, DLST, IL4I1, NTPCR, OGDH, OGDHL, PDHB, THTPA, TPK1.
BCKDHB catalyses a step that precedes the step catalysed by BCAT2, IL4I1, NTPCR, THTPA, TPK1; DLD [PMID 1542694, 2699399, 9665099, 12372595, 15355973, 16436377]; DLST [PMID 1542694, 2699399, 9665099]; OGDHL [PMID 3298976, 4074362]; OGDH [PMID 1542694, 2699399, 3298976, 4074362, 9665099]; PDHB [PMID 2699399, 7317032, 9665099, 12372595, 16436377].
BHMT catalyses a step that precedes the step catalysed by AMD1, AMT, ASMT, ATIC, CBS, COMT, COQ3, COQ5, CPOX, DHFR, FPGS, FTCD, GAMT, GART, MTHFD1, MTHFD1L, MTHFR, MTR, NNMT, PEMT, PNMT, SHMT1, TAT; MAT2B [PMID 8798461, 9175157, 9281325, 10514445, 10644686, 12163696 and 1 more].
BPNT1 catalyses a step that precedes the step catalysed by ENPP1, GAL3ST1, PAPSS2.
BTD catalyses a step that precedes the step catalysed by AASS [PMID 6434529, 6883721, 7509806, 10775527, 16150625]; HLCS [PMID 7842009, 12459313, 15059618].
C1GALT1 catalyses a step that precedes the step catalysed by A4GALT, ABO, ALG13, ALG14, ALG5, B3GALNT1, B3GALT1, B3GALT2, B3GALT4, B3GALT5, B3GALT6, B3GNT5, B3GNT6, B4GALNT1, B4GALT1, B4GALT2, B4GALT3, B4GALT4, B4GALT6, B4GALT7, CHPF2, CHSY1, CSGALNACT2, DPM2, EXT1, EXTL1, GALC, GALNT4, GALT, GLB1, MGAT1, MGAT2, MGAT3, MGAT4B, MGAT4C, MGAT5, PFKP, PIGA, PIGC, PIGH, PIGP, PIGQ, PIGY, RRM1, UGCG, UGT1A1, UGT1A10, UGT1A3, UGT1A4, UGT1A5, UGT1A6, UGT1A7, UGT1A8, UGT1A9, UGT2A1, UGT2A2, UGT2A3, UGT2B10, UGT2B11, UGT2B15, UGT2B17, UGT2B28, UGT2B4, UGT2B7, UGT8; GCNT1 [PMID 9915862, 10753916, 11677243].
CAD catalyses a step that precedes the step catalysed by AASS, ACY1, AGXT, ALDH18A1, ALDH4A1, BCAT2, FTCD, GFPT1, GGT5, GLS, GLUD2, GMPS, GNPDA2, GOT2, IL4I1, NADSYN1, OAT, PFAS, TAT; ABAT, EARS2 [PMID 19472]; DHODH [PMID 165196, 2565865, 6105839, 8619816, 9693067, 10727948 and 2 more]; FPGS [PMID 19472, 1409616, 4684686, 8619816, 8662720, 10777604]; GAD1 [PMID 19472, 1924293, 2565865, 4684686, 8088791, 8619816 and 4 more]; GAD2 [PMID 19472, 1924293, 4684686, 8088791, 8619816, 10673368 and 3 more]; GCLM [PMID 19472, 4684686, 7826375, 8619816, 9675072, 10515893 and 3 more]; GLUL [PMID 19472, 4684686, 8551033, 8619816, 9359847, 16267323 and 2 more]; KYAT1 [PMID 8908429, 10559215, 10756023]; NAGS [PMID 19472, 7126172]; OTC [PMID 19472, 893420, 3782067]; PSAT1 [PMID 19472, 4684686, 8619816, 12633500].
CBS catalyses a step that precedes the step catalysed by AGXT [PMID 6783036, 19531479]; ANPEP, BHMT, GCLM, GOT2, LAP3, MTR, PISD, PPCS, PSPH; CTH [PMID 681363, 6456763, 10052942, 10212249, 11524006, 19261609 and 1 more]; PTDSS1, PTDSS2 [PMID 19014349, 19531479]; SPTLC1 [PMID 9363775, 19531479].
CD38 catalyses a step that precedes the step catalysed by ENPP1, GCH1, ITPA, MOCS1, NADK, NMNAT3, NNT, NTPCR, PNP; NNMT [PMID 8253715, 16690024].
CDA catalyses a step that precedes the step catalysed by ADA, AGXT, AMT, AOC2, AOC3, ASNS, ASPG, BCAT2, DAO, DLD, FTCD, GLS, GLUD2, GMPS, HAL, HMBS, IL4I1, MAOA, MAOB, NADSYN1, NOS3, SHMT1, TAT, UPB1; CPS1 [PMID 6249820, 7248316, 7923172]; CTPS1 [PMID 7923172, 8001985, 8422236, 14744791, 15087440]; GLUL [PMID 7923172, 8001985, 8422236, 8551033, 9359847, 14744791 and 4 more]; GNPDA2 [PMID 7923172]; UCK1 [PMID 7923172, 8001985, 8422236, 8812458, 11306702, 12199906 and 2 more]; UPP2 [PMID 6087295, 7488099, 7923172, 8001985, 8422236, 9305963 and 7 more].
CDIPT catalyses a step that precedes the step catalysed by CDS1, CEPT1, CHPT1, IMPA2, MTM1, NT5C, PPCS, SELENOI, SGMS1, ST3GAL1, ST3GAL5, ST6GAL1, ST6GALNAC1, ST6GALNAC3, ST6GALNAC4, ST6GALNAC5, ST6GALNAC6, ST8SIA1, ST8SIA5; CRLS1, PGS1 [PMID 2425833, 10799718]; DPM2 [PMID 2425833, 7680492, 8193350, 8407896, 8806613, 8900170 and 10 more]; PI4KB [PMID 164238, 2425833, 8110188, 8662589, 9148941, 9407135 and 1 more]; PIGA, PIGC, PIGH, PIGP, PIGQ [PMID 2425833, 7680492, 8110188, 8193350, 8407896, 8806613 and 11 more]; PIGY [PMID 8110188, 8900170, 9407135, 9463366, 10944123, 16162815]; PIK3C3 [PMID 2425833, 7624799, 7628435, 7713498, 8110188, 8246984 and 12 more].
CDS1 catalyses a step that precedes the step catalysed by CDIPT [PMID 2425833, 3718705, 8110188, 9115637, 9407135]; CMAS, DOLK, PCYT1A, PCYT2, PFKP, PLD1, PLPP3, POLR3K, PPCS, RFK; CRLS1 [PMID 9115637, 10799718, 16457353]; PGS1 [PMID 9115637, 10799718].
CEPT1 catalyses a step that precedes the step catalysed by CDIPT [PMID 2425833]; CHKA, CRLS1, JMJD7-PLA2G4B, LPCAT2, LPCAT4, MOGAT3, NT5C, PAFAH2, PCYT1A, PCYT2, PGS1, PHOSPHO1, PISD, PLA2G12B, PLA2G2C, PLCE1, PLPP3, PNLIPRP2, PPCS, SGPL1, ST3GAL1, ST3GAL5, ST6GAL1, ST6GALNAC1, ST6GALNAC3, ST6GALNAC4, ST6GALNAC5, ST6GALNAC6, ST8SIA1, ST8SIA5; PEMT [PMID 3057511, 10100195, 10191259, 10893425, 11420179, 12216837 and 2 more]; PIGF, PIGO [PMID 8463218, 10191259, 10781593, 10893425, 12216837, 12221122 and 3 more]; PIGN [PMID 10069808, 10191259, 10574991, 10893425, 11159918, 12216837 and 2 more]; PLA2G10, PLA2G12A, PLA2G2D, PLA2G2E, PLA2G2F, PLA2G3, PLA2G5, PLB1, SGMS2 [PMID 10191259]; PLA2G1B [PMID 6352085, 10191259, 14998370]; PLA2G2A [PMID 1904318, 2925608, 2925633, 8083230, 9272153, 9417066 and 19 more]; PLA2G4A [PMID 1904318, 2002059, 2925608, 2925633, 3346321, 8083230 and 24 more]; PLA2G4B [PMID 1904318, 2925608, 2925633, 8083230, 9417066, 9705332 and 18 more]; PLA2G4E [PMID 2925633, 9417066, 10092647, 10191259, 10336645, 10893425 and 11 more]; PLA2G6 [PMID 1904318, 2925608, 2925633, 3346321, 8083230, 8228618 and 23 more]; PLAAT3 [PMID 1904318, 2925608, 2925633, 8083230, 9417066, 9705332 and 21 more]; PLD1 [PMID 8530346, 9140189, 9582313, 9761774, 10191259, 10893425 and 3 more]; PTDSS1 [PMID 9642289, 10191259, 10893425, 12216837, 12221122, 19014349]; PTDSS2 [PMID 9642289, 10191259, 10893425, 12216837, 12221122, 17132865 and 1 more]; SGMS1 [PMID 10191259, 14685263, 17449912].
CERS1 catalyses a step that precedes the step catalysed by AANAT, ACOT2, AKR1B10, ALAS1, ALAS2, ASAH1, BAAT, CES5A, COASY, DLST, GPAT3, HIBCH, JMJD7-PLA2G4B, LPCAT2, LPCAT4, NAGS, OGDH, OGDHL, PAFAH2, PDHB, PIGW, PLA2G10, PLA2G12A, PLA2G12B, PLA2G1B, PLA2G2A, PLA2G2C, PLA2G2D, PLA2G2E, PLA2G2F, PLA2G3, PLA2G4A, PLA2G4B, PLA2G4E, PLA2G5, PLA2G6, PLB1, PPT1, SAT2, SPTLC1, SUCLA2, SUCLG1, SUCLG2; ACAA2 [PMID 9872981, 18371312]; ACAT1 [PMID 5725512, 9872981, 17371050]; ACSL4 [PMID 11889465, 12525535, 16100120, 16793762, 18003621, 18165233 and 9 more]; ACSM5 [PMID 9872981]; ACSS2 [PMID 9872981, 10843999, 16100120, 16793762, 18165233, 20502986 and 7 more]; ALDH6A1 [PMID 1527093, 9872981, 10947204]; DLD [PMID 2365818, 3718468, 9621512, 9872981]; SCP2 [PMID 9872981, 10706581]; SLC27A5 [PMID 9872981, 10479480, 10749848, 11980911, 16100120, 16793762 and 9 more].
CES2 catalyses a step that precedes the step catalysed by CES5A.
CES5A catalyses a step that precedes the step catalysed by AANAT, ACAA2, ACAT1, ACOT2, ACSL4, ACSM5, ACSS2, AKR1B10, ALAS1, ALAS2, ALDH6A1, ASAH1, BAAT, CERS1, CES2, COASY, DLD, DLST, GPAT3, HIBCH, JMJD7-PLA2G4B, LPCAT2, LPCAT4, NAGS, OGDH, OGDHL, PAFAH2, PDHB, PIGW, PLA2G10, PLA2G12A, PLA2G12B, PLA2G1B, PLA2G2A, PLA2G2C, PLA2G2D, PLA2G2E, PLA2G2F, PLA2G3, PLA2G4A, PLA2G4B, PLA2G4E, PLA2G5, PLA2G6, PLB1, PPT1, SAT2, SCP2, SLC27A5, SPTLC1, SUCLA2, SUCLG1, SUCLG2.
CHKA catalyses a step that precedes the step catalysed by CEPT1, CHPT1, PHOSPHO1, PISD, PLD1, PTDSS1, PTDSS2, SELENOI, SGMS1, SGPL1, SMPD1; PCYT1A [PMID 7918629, 9593753, 17007874, 19915674].
CHPF2 catalyses a step that precedes the step catalysed by A4GALT, ABO, ALG13, ALG14, ALG5, B3GALNT1, B3GALT4, B3GALT5, B3GAT2, B3GNT5, B3GNT6, B4GALNT1, B4GALT3, B4GALT6, C1GALT1, DPM2, EXT1, EXTL1, GALC, GALNT4, GCNT1, GLB1, MGAT1, MGAT2, MGAT3, MGAT4B, MGAT4C, MGAT5, PFKP, PIGA, PIGC, PIGH, PIGP, PIGQ, PIGY, RRM1, UGCG, UGT1A1, UGT1A10, UGT1A3, UGT1A4, UGT1A5, UGT1A6, UGT1A7, UGT1A8, UGT1A9, UGT2A1, UGT2A2, UGT2A3, UGT2B10, UGT2B11, UGT2B15, UGT2B17, UGT2B28, UGT2B4, UGT2B7, UGT8, UXS1; CHSY1, CSGALNACT2 [PMID 11514575, 11788602, 12145278, 12163485, 12446672, 12512856 and 3 more].
CHPT1 catalyses a step that precedes the step catalysed by CDIPT [PMID 2425833]; CHKA, CRLS1, JMJD7-PLA2G4B, LPCAT2, LPCAT4, MOGAT3, NT5C, PAFAH2, PCYT1A, PCYT2, PEMT, PGS1, PHOSPHO1, PISD, PLA2G10, PLA2G12A, PLA2G12B, PLA2G2C, PLA2G2D, PLA2G2E, PLA2G2F, PLA2G3, PLA2G4B, PLA2G4E, PLA2G5, PLB1, PLCE1, PLPP3, PNLIPRP2, PPCS, PTDSS2, SGMS2, SGPL1, ST3GAL1, ST3GAL5, ST6GAL1, ST6GALNAC1, ST6GALNAC3, ST6GALNAC4, ST6GALNAC5, ST6GALNAC6, ST8SIA1, ST8SIA5; PIGF, PIGO [PMID 8463218, 10191259, 10781593, 12221122, 15208306, 15632136]; PIGN [PMID 10191259, 10574991, 12221122]; PLA2G1B [PMID 6352085]; PLA2G2A [PMID 9272153, 9417066]; PLA2G4A [PMID 2002059, 9671731, 10191259, 10359595, 10893425, 11080672 and 7 more]; PLA2G6 [PMID 9671731, 10191259, 10359595, 10893425, 11080672, 12216837 and 6 more]; PLAAT3 [PMID 22825852]; PLD1 [PMID 20359546]; PTDSS1 [PMID 19014349]; SGMS1 [PMID 4339164, 4817756, 10191259, 10893425, 12216837, 12221122 and 4 more].
CHSY1 catalyses a step that precedes the step catalysed by A4GALT, ABO, ALG13, ALG14, ALG5, B3GALNT1, B3GALT4, B3GALT5, B3GNT5, B3GNT6, B4GALNT1, B4GALT3, B4GALT6, C1GALT1, CHPF2, DPM2, EXT1, EXTL1, GALC, GALNT4, GCNT1, GLB1, MGAT1, MGAT2, MGAT3, MGAT4B, MGAT4C, MGAT5, PFKP, PIGA, PIGC, PIGH, PIGP, PIGQ, PIGY, RRM1, UGCG, UGT1A1, UGT1A10, UGT1A3, UGT1A4, UGT1A5, UGT1A6, UGT1A7, UGT1A8, UGT1A9, UGT2A1, UGT2A2, UGT2A3, UGT2B10, UGT2B11, UGT2B15, UGT2B17, UGT2B28, UGT2B4, UGT2B7, UGT8; CSGALNACT2 [PMID 11514575, 11788602, 12145278, 12163485, 12446672, 12512856 and 3 more].
CKMT2 catalyses a step that precedes the step catalysed by GAMT.
CMAS catalyses a step that precedes the step catalysed by CDS1, DOLK, PCYT1A, PCYT2, PFKP, POLR3K, PPCS, RFK, ST3GAL1, ST6GALNAC1, ST6GALNAC3, ST6GALNAC5, ST8SIA5; ST3GAL3 [PMID 1606358, 8333853, 22735313, 35508452]; ST3GAL4 [PMID 7901202]; ST3GAL5 [PMID 3064817, 9822625, 16934889]; ST3GAL6 [PMID 10206952]; ST6GAL1 [PMID 849932, 4723915, 35508452]; ST6GALNAC4 [PMID 11062056]; ST6GALNAC6 [PMID 35508452]; ST8SIA1 [PMID 1606358, 7937974, 8058740, 8195250, 8631981, 8706663].
CNDP1 catalyses a step that precedes the step catalysed by ABAT, UPB1.
COASY catalyses a step that precedes the step catalysed by AANAT, ACOT2, AKR1B10, ALAS1, ALAS2, ASAH1, CERS1, CES5A, DLST, GPAT3, JMJD7-PLA2G4B, LPCAT2, LPCAT4, NAGS, OGDH, OGDHL, PAFAH2, PDHB, PIGW, PLA2G10, PLA2G12A, PLA2G12B, PLA2G1B, PLA2G2A, PLA2G2C, PLA2G2D, PLA2G2E, PLA2G2F, PLA2G3, PLA2G4A, PLA2G4B, PLA2G4E, PLA2G5, PLA2G6, PLB1, PPCDC, PPT1, SAT2, SPTLC1, SUCLA2, SUCLG1, SUCLG2; ACAA2 [PMID 11923312, 12654921, 18371312, 20195903, 20490924]; ACAT1 [PMID 5725512, 11923312, 17371050]; ACSL4 [PMID 11889465, 11923312, 11994049, 12525535, 14514684, 15292367 and 2 more]; ACSM5 [PMID 11923312]; ACSS2 [PMID 10843999, 11923312, 11994049, 12623130, 14514684]; ALDH6A1 [PMID 1527093, 10947204, 11923312]; BAAT [PMID 9153233, 10092594, 10578051, 10817395, 10884298, 10944470 and 6 more]; DLD [PMID 2365818, 3718468, 9621512, 11923312]; ENPP1 [PMID 1121274, 1679347, 3194209, 3741411, 6378901, 6884990 and 6 more]; HIBCH [PMID 175068, 2893372, 3886433, 3888072, 4347313, 7248316 and 1 more]; SCP2 [PMID 10706581, 11923312]; SLC27A5 [PMID 10479480, 10749848, 11923312, 11980911, 11994049, 14514684 and 4 more].
COMT catalyses a step that precedes the step catalysed by ALDH3A1 [PMID 1847521, 6422947, 9732974]; AMD1, ASMT, COQ3, COQ5, CPOX, MAT2B, NNMT, PEMT, PNMT; AOC2, AOC3 [PMID 1847521, 8920635, 9653080, 10867119, 15035803]; BHMT [PMID 13416264, 18457970]; GAMT [PMID 1847521, 2001229]; MAOA [PMID 1847521, 3996536, 4398930, 7057187, 8515683, 8920635 and 8 more]; MAOB [PMID 1847521, 3996536, 8920635, 9653080, 10867119, 15035803 and 1 more].
COQ3 catalyses a step that precedes the step catalysed by AMD1, ASMT, BHMT, COMT, COQ5, CPOX, GAMT, MAT2B, NNMT, PEMT, PNMT; COQ7 [PMID 8621692, 9083049, 10501970, 16624818, 23354120, 24270420 and 7 more].
COQ5 catalyses a step that precedes the step catalysed by AMD1, ASMT, BHMT, COMT, COQ3, COQ6, CPOX, GAMT, MAT2B, NNMT, PEMT, PNMT; COQ7 [PMID 8621692, 9083049, 10501970, 16624818, 23354120, 24270420 and 7 more].
COQ6 catalyses a step that precedes the step catalysed by COQ5.
COQ7 catalyses a step that precedes the step catalysed by COQ3 [PMID 1965190, 7380842, 10501970, 10777520, 11051212]; COQ5.
CPOX catalyses a step that precedes the step catalysed by AMD1, ASMT, BHMT, COMT, COQ3, COQ5, GAMT, MAT2B, MTR, NNMT, PEMT, PNMT, TAT, UROD; PPOX [PMID 666752, 8159699, 8771201, 16176984, 16258391, 23467411].
CPS1 catalyses a step that precedes the step catalysed by OTC [PMID 893420, 3782067, 6249820, 6372096, 7248316, 10347186 and 3 more].
CRLS1 catalyses a step that precedes the step catalysed by AKR1A1, AKR1B1, CDS1, CEPT1, CHPT1, MGLL, NT5C, PGS1, PPCS, SELENOI, SGMS1, ST3GAL1, ST3GAL5, ST6GAL1, ST6GALNAC1, ST6GALNAC3, ST6GALNAC4, ST6GALNAC5, ST6GALNAC6, ST8SIA1, ST8SIA5; CDIPT [PMID 2425833, 10799718]; GK2 [PMID 16678169].
CSAD catalyses a step that precedes the step catalysed by ADO.
CSGALNACT2 catalyses a step that precedes the step catalysed by A4GALT, ABO, ALG13, ALG14, ALG5, B3GALNT1, B3GALT4, B3GALT5, B3GNT5, B3GNT6, B4GALNT1, B4GALT3, B4GALT6, C1GALT1, CHPF2, CHSY1, DPM2, EXT1, EXTL1, GALC, GALNT4, GCNT1, GLB1, MGAT1, MGAT2, MGAT3, MGAT4B, MGAT4C, MGAT5, PFKP, PIGA, PIGC, PIGH, PIGP, PIGQ, PIGY, RRM1, UGCG, UGT1A1, UGT1A10, UGT1A3, UGT1A4, UGT1A5, UGT1A6, UGT1A7, UGT1A8, UGT1A9, UGT2A1, UGT2A2, UGT2A3, UGT2B10, UGT2B11, UGT2B15, UGT2B17, UGT2B28, UGT2B4, UGT2B7, UGT8.
CTH catalyses a step that precedes the step catalysed by ABAT, ADA, AMT, ANPEP, AOC2, AOC3, ASNS, ASPG, BCAT2, DAO, FTCD, GLS, GLUD2, GMPS, GOT2, HAL, HMBS, IL4I1, LAP3, MAOA, MAOB, ME1, ME2, ME3, NADSYN1, NME1, NME1-NME2, NME2, NME3, NME4, NME5, NME6, NME7, PC, PDHB, PKLR, PKM, TAT, UPB1; AGXT [PMID 6783036, 19261609, 23600844]; CPS1 [PMID 6249820, 7248316, 10212249, 19261609, 23600844]; CTPS1 [PMID 6461656, 10727430, 15189131]; DLD [PMID 3718468, 10212249, 19261609, 23600844]; GCLM [PMID 7826375, 9675072, 10212249, 10515893, 10727430, 10733484 and 3 more]; GLUL [PMID 6461656, 8551033, 9359847, 10212249, 10727430, 15189131 and 2 more]; GNPDA2 [PMID 10212249, 19261609, 23600844]; LDHAL6A [PMID 10108, 21765, 6461656, 10727430, 15189131, 19261609 and 1 more]; NOS3 [PMID 10727430, 15189131, 18042542]; PPCS [PMID 10212249, 10727430, 11923312, 12906824, 15189131, 19261609]; SHMT1 [PMID 9753690, 10212249, 19261609].
CTPS1 catalyses a step that precedes the step catalysed by AASS, ACY1, AGXT, ALDH18A1, BCAT2, FTCD, GFPT1, GGT5, GLS, GLUD2, GMPS, GNPDA2, GOT2, IL4I1, KYAT1, NADSYN1, OAT, PFAS, PFKP, POLR3K, RFK, TAT; ABAT, EARS2 [PMID 16179339]; ALDH4A1 [PMID 454616, 1296212, 2088925, 3003500, 4762917, 4797019 and 4 more]; CDS1 [PMID 3718705, 9115637, 9407135, 10899599, 16179339, 16820675]; CMAS [PMID 9689047, 16179339]; DOLK [PMID 10899599, 12213788, 16179339, 16820675, 17273964, 22242004]; FPGS [PMID 1409616, 8662720, 10899599, 16179339, 16820675]; GAD1, GAD2 [PMID 10673368, 10899599, 14691540, 16179339, 16759710, 16820675 and 1 more]; GCLM [PMID 7826375, 9675072, 10515893, 10733484, 10899599, 12663448 and 3 more]; GLUL [PMID 8551033, 9359847, 10899599, 16179339, 16267323, 16820675 and 2 more]; NAGS [PMID 1296212, 3003500, 4762917, 4797019, 4822504, 5059882 and 5 more]; PCYT1A [PMID 7918629, 9593753, 10899599, 16179339, 16820675]; PCYT2 [PMID 9083101, 10899599, 16179339, 16820675, 18583706]; PPCS [PMID 11923312, 16179339]; PSAT1 [PMID 10899599, 12633500, 16179339, 16820675].
CYP11A1 catalyses a step that precedes the step catalysed by CYP17A1, CYP21A2, HSD3B1.
CYP11B1 catalyses a step that precedes the step catalysed by AKR1D1 [PMID 16054388, 19900470, 21276783, 22172629, 30928400]; CYP11B2, CYP21A2, DLD, DLST, MTHFR, OGDH, OGDHL, PDHB; HSD11B2 [PMID 16054388, 17515840, 19696010, 19900470, 22172629, 22796344 and 1 more].
CYP17A1 catalyses a step that precedes the step catalysed by ACAD8, ACADM, ACADS, ACADSB, ACOX2, DEGS1, SCLY, SDHA; AKR1D1 [PMID 14522586, 15555913, 15562394, 15640159, 16030167, 29100959 and 1 more]; CYP21A2 [PMID 1864962, 3038528, 3487786, 7893148, 10406467, 16541276 and 3 more].
CYP1A1 catalyses a step that precedes the step catalysed by HSD17B6, UGT1A5, UGT2A2, UGT2A3, UGT2B11, UGT2B17, UGT2B28, UGT2B4, UGT2B7; UGT1A10 [PMID 15117964, 15310245, 16167840, 17279779, 17898154, 32198085]; UGT1A1 [PMID 11442279, 15310245, 15769885, 15986396, 16167840, 17279779 and 2 more]; UGT1A3 [PMID 15117964, 15310245, 16167840, 17279779, 32198085]; UGT1A4 [PMID 15310245, 15986396, 16167840, 17279779]; UGT1A6 [PMID 11186135, 11903872, 15761113, 16023900, 17898154, 32198085]; UGT1A7 [PMID 15117964, 15310245, 15502008, 16167840, 17279779, 32198085]; UGT1A8 [PMID 15117964, 15310245, 15502008, 15986396, 16167840, 17279779 and 1 more]; UGT1A9 [PMID 11375903, 15310245, 15986396, 16023900, 16167840, 17279779 and 2 more]; UGT2A1 [PMID 19879933, 21164388]; UGT2B10 [PMID 15986396, 16167840, 17279779]; UGT2B15 [PMID 7835232, 19666078].
CYP1A2 catalyses a step that precedes the step catalysed by AGXT, ALDH1A1, AOC2, AOC3, AOX1, BCAT2, CYP3A43, DAO, IL4I1, MAOA, MAOB, PIPOX, PNPO, PPOX, PRDX6, SARDH, TPO; NAT1 [PMID 11505221, 16167840, 17279779, 17909072, 20192249, 29596660]; NAT2 [PMID 1302044, 12222688, 12618593, 16167840, 17279779, 17909072 and 6 more]; XDH [PMID 19215233].
CYP21A2 catalyses a step that precedes the step catalysed by ACAD8, ACADM, ACADS, ACADSB, ACOX2, AKR1D1, CYP11B1, CYP11B2, CYP17A1, DEGS1, SCLY, SDHA.
CYP27A1 catalyses a step that precedes the step catalysed by AKR1C4, SLC27A5.
CYP27B1 catalyses a step that precedes the step catalysed by CYP2R1.
CYP2B6 catalyses a step that precedes the step catalysed by ALDH3A2, ALOX12, ALOX12B, ALOX15B, CYP2J2, CYP4A22, EPHX2, JMJD7-PLA2G4B, LPCAT4, PLA2G10, PLA2G12A, PLA2G12B, PLA2G1B, PLA2G2A, PLA2G2C, PLA2G2D, PLA2G2E, PLA2G2F, PLA2G3, PLA2G4A, PLA2G4B, PLA2G4E, PLA2G5, PLA2G6, PLB1.
Each of CYP2C18, CYP2C19, CYP2C8 catalyses a step that precedes the step catalysed by ALOX12, ALOX12B, ALOX15B, CYP2J2, CYP4A22, EPHX2, JMJD7-PLA2G4B, LPCAT4, PLA2G10, PLA2G12A, PLA2G12B, PLA2G1B, PLA2G2A, PLA2G2C, PLA2G2D, PLA2G2E, PLA2G2F, PLA2G3, PLA2G4A, PLA2G4B, PLA2G4E, PLA2G5, PLA2G6, PLB1.
CYP2C9 catalyses a step that precedes the step catalysed by ALOX12, ALOX12B, ALOX15B, CYP2J2, CYP4A22, JMJD7-PLA2G4B, LPCAT4, PLA2G10, PLA2G12A, PLA2G12B, PLA2G1B, PLA2G2A, PLA2G2C, PLA2G2D, PLA2G2E, PLA2G2F, PLA2G3, PLA2G4A, PLA2G4B, PLA2G4E, PLA2G5, PLA2G6, PLB1; EPHX2 [PMID 10729206].
CYP2J2 catalyses a step that precedes the step catalysed by ALOX12, ALOX12B, ALOX15B, CYP2B6, CYP2C18, CYP2C19, CYP2C8, CYP2C9, CYP4A22, EPHX2, JMJD7-PLA2G4B, LPCAT4, PLA2G10, PLA2G12A, PLA2G12B, PLA2G1B, PLA2G2A, PLA2G2C, PLA2G2D, PLA2G2E, PLA2G2F, PLA2G3, PLA2G4A, PLA2G4B, PLA2G4E, PLA2G5, PLA2G6, PLB1.
CYP2R1 catalyses a step that precedes the step catalysed by CYP27B1.
CYP3A43 catalyses a step that precedes the step catalysed by ALDH3A2, CYP1A2, HSD17B6, NAT1, NAT2, PIPOX, PRDX6, SARDH, XDH.
CYP4A22 catalyses a step that precedes the step catalysed by ALOX12, ALOX12B, ALOX15B, CYP2B6, CYP2C18, CYP2C19, CYP2C8, CYP2C9, CYP2J2, EPHX2, JMJD7-PLA2G4B, LPCAT4, PLA2G10, PLA2G12A, PLA2G12B, PLA2G1B, PLA2G2A, PLA2G2C, PLA2G2D, PLA2G2E, PLA2G2F, PLA2G3, PLA2G4A, PLA2G4B, PLA2G4E, PLA2G5, PLA2G6, PLB1.
CYP51A1 catalyses a step that precedes the step catalysed by ATIC, DHCR24, LSS, MTHFD1L, PDHB; MTHFD1 [PMID 2007571, 3053686, 3771545, 3871768, 8619637, 11969204 and 1 more]; TM7SF2 [PMID 2007571, 3771545, 8619637, 11969204, 12618959, 16784888 and 1 more].
CYP7A1 catalyses a step that precedes the step catalysed by CYP11A1 [PMID 10888668, 11226075, 16054388, 16199348, 19900470, 30709899]; CYP27A1 [PMID 8078928, 8443234, 8496670, 9215552, 9660774, 11408283 and 9 more]; DHCR7; HSD3B7 [PMID 2384150, 9802883, 10588945, 11067870, 12093894, 12543708 and 2 more].
DAD1 catalyses a step that precedes the step catalysed by ALG10; MOGS [PMID 8413235, 9367678].
DAO catalyses a step that precedes the step catalysed by ADA, ALAS1, ALAS2, ALDH1A1, AMT, ANPEP, AOC2, AOC3, AOX1, ASNS, ASPG, ATIC, BAAT, BCAT2, CTPS1, CYP1A2, DLD, FTCD, GART, GATM, GLS, GLUD2, GMPS, GSS, HAL, HAO2, HMBS, IL4I1, LAP3, MAOA, MAOB, NADSYN1, NOS3, PIPOX, PNPO, PPOX, PRDX6, SARDH, SHMT1, TAT, UPB1, XDH; AGXT [PMID 1703535, 2363689, 3416563, 9153402, 9783918, 10960483 and 4 more]; CPS1 [PMID 6249820, 7248316, 16616139]; GLUL [PMID 8551033, 9359847, 16616139]; GNPDA2, TPO [PMID 16616139]; GRHPR [PMID 10484776, 10524214, 16616139, 17088322].
DBH catalyses a step that precedes the step catalysed by AOC2, AOC3, MAOB [PMID 8920635, 9653080, 15035803]; COMT [PMID 567644, 14416204, 17880176]; MAOA [PMID 567644, 8920635, 9653080, 11812236, 14416204, 15035803]; PNMT [PMID 567644, 11900856, 13863458, 14416204].
DCK catalyses a step that precedes the step catalysed by ACSL4, ACSM5, ACSS2, ADA, ADPGK, ASNS, ASS1, FBP1, GMPS, HLCS, LIPT1, NADSYN1, NME1-NME2, NT5C, PAPSS2, PKLR, PKM, PNP, PPCS, SEPHS1, SLC27A5; NME1, NME2 [PMID 1406603, 9342341, 9924799, 10387103, 12535661]; NME3, NME4, NME5, NME6, NME7 [PMID 1406603].
DCT catalyses a step that precedes the step catalysed by TYRP1 [PMID 1537333, 8048919, 8148378, 8306979, 9434945, 11171088 and 2 more].
DDC catalyses a step that precedes the step catalysed by AOC2, AOC3, IL4I1; COMT [PMID 1540578, 2590185, 4091266, 6693904, 7057187, 7082642 and 6 more]; DBH [PMID 567644, 4091266, 14416204]; MAOA [PMID 1540578, 2590185, 2764901, 4091266, 6408492, 8211186 and 3 more]; MAOB [PMID 4091266, 16402116].
DEGS1 catalyses a step that precedes the step catalysed by ACAD8, ACADM, ACADS, ACADSB, ACOX2, AKR1D1, ASAH1, CYP17A1, CYP21A2, GALC, GBA1, GUSB, LCT, SCLY, SDHA, SGMS2, SMPD1; SGMS1 [PMID 8449895, 9188692, 10722759, 10880336, 11937514, 14685263]; UGCG [PMID 8643456]; UGT8 [PMID 9125199].
DGUOK catalyses a step that precedes the step catalysed by NT5C, NT5C1A, NT5C1B, NT5C2, NT5C3A, NT5E, NT5M, PNP, TYMP.
DHCR24 catalyses a step that precedes the step catalysed by CYP51A1, DHCR7, FAXDC2, LSS, TM7SF2; EBP [PMID 10391218, 10391219, 11519011, 14404284, 17984220, 19520779 and 2 more]; SC5D [PMID 3037232, 10344195, 10786622, 11519011, 12189593, 17984220 and 2 more].
DHCR7 catalyses a step that precedes the step catalysed by CYP11A1 [PMID 10888668, 11226075, 16054388, 16199348, 16446309, 19900470]; CYP27A1 [PMID 8078928, 8443234, 8496670, 9215552, 9660774, 11408283 and 10 more]; CYP7A1 [PMID 1175606, 2384150, 7925343, 9465114, 9634533, 9653161 and 11 more]; DHCR24 [PMID 6833883, 9291139, 9465114, 10329655, 11519011, 11969204 and 5 more]; SC5D.
DHFR catalyses a step that precedes the step catalysed by AMT, BHMT, GART, MTR; ATIC [PMID 6504041, 9378707, 11948179, 14966129]; FPGS [PMID 6504041, 10777604]; FTCD [PMID 6323448, 6504041, 12815595]; MTHFD1L [PMID 6323448, 16171773]; MTHFD1 [PMID 1881876, 6323448, 6504041]; SHMT1 [PMID 6323448, 6504041, 8505317, 8611185, 9038835].
DHODH catalyses a step that precedes the step catalysed by ADSL, ALDH5A1, ASL, CAD, P4HA1, P4HA2, P4HA3, PRODH, SDHA, SUCLA2, SUCLG1, SUCLG2; PYCR3 [PMID 3597357, 9214289, 9693067, 10727948].
Each of DHRS3, DHRS4, DHRS4L2, RDH11 catalyses a step that precedes the step catalysed by ALDH1A1, AOX1.
Each of DHRS9, SDR16C5 catalyses a step that precedes the step catalysed by ALDH1A1 [PMID 1889753, 2935875, 3013304, 8493914, 9228021, 9677409 and 5 more]; AOX1.